# Hpgd, hydroxyprostaglandin dehydrogenase 15 (NAD) (Rattus norvegicus)

Lipid-related gene in the LIPID MAPS Proteome Database (LMP012747). Gene ID 79242. UniProt O08699.

Map Location: 16p11
EC Number: 1.1.1.141
Summary: NAD+-dependent 15-hydroxyprostaglandin dehydrogenase [RGD, Feb 2006]
Catalytic Activity: (5Z,13E,15S)-11-alpha,15-dihydroxy-9-oxoprost- 5,13-dienoate + NAD(+) = (5Z,13E)-11-alpha-hydroxy-9,15- dioxoprost-5,13-dienoate + NADH.
Function: Prostaglandin inactivation. Contributes to the regulation of events that are under the control of prostaglandin levels. Catalyzes the NAD-dependent dehydrogenation of lipoxin A4 to form 15-oxo-lipoxin A4 (By similarity)
Similarity: Belongs to the short-chain dehydrogenases/reductases (SDR) family
Subcellular Location: Cytoplasm .
Subunit: Homodimer
KEGG pathways: Transcriptional misregulation in cancer
Reactome pathways: Arachidonic acid metabolism; Metabolism; Metabolism of lipids and lipoproteins; Synthesis of Lipoxins (LX); Synthesis of Prostaglandins (PG) and Thromboxanes (TX)
GO function: 15-hydroxyprostaglandin dehydrogenase (NAD+) activity (ISS); catalytic activity (ISS); NAD binding (ISS); NAD+ binding (ISS); prostaglandin E receptor activity (ISS)
GO process: ductus arteriosus closure (ISS); female pregnancy (ISS); negative regulation of cell cycle (ISS); ovulation (ISS); parturition (ISS); prostaglandin metabolic process (ISS); thrombin receptor signaling pathway (IEP); transforming growth factor beta receptor signaling pathway (ISS)
GO component: basolateral plasma membrane (IEA); cytoplasm (ISS); extracellular vesicular exosome (IEA)
Domains: Glucose/ribitol dehydrogenase; NAD(P)-binding domain; Short-chain dehydrogenase/reductase SDR; Short-chain dehydrogenase/reductase, conserved site